lipid A disaccharide (P. gingivalis) (cpd46994) in ModelSEED biochemistry

formula C77H145N2O20P, charge -2, mass 1449.968; SMILES CCCCCCCCCCCCC[C@@H](O)CC(=O)O[C@H]1[C@H](O)[C@@H](CO[C@@H]2O[C@H](CO)[C@@H](O)[C@H](OC(=O)C[C@H](O)CCCCCCCCCC(C)C)[C@H]2NC(=O)C[C@H](O)CCCCCCCCCCCC(C)C)O[C@H](OP(=O)([O-])[O-])[C@@H]1NC(=O)C[C@H](O)CCCCCCCCCCCC(C)C; InChIKey XIJHFSGUSBNSJB-PLVJJFIRSA-L

MetaCyc CPD-24230

Formed in:
- UDP-2-N-[(3R)-3-hydroxy-15-methylhexadecanoyl]-3-O-[(3R)-3-hydroxy-13-methyltetradecanoyl]-alpha-D-glucosamine + lipid X (P. gingivalis) <=> UDP + H+ + lipid A disaccharide (P. gingivalis) (rxn59673)
Consumed in:
- ATP + lipid A disaccharide (P. gingivalis) <=> ADP + H+ + lipid IVA (P. gingivalis) (rxn60436)